Transcription factor NF-E2 45 kDa subunit (gene NFE2, UniProt Q16621, HMDBP02528, locus 12q13); also called Leucine zipper protein NF-E2, Nuclear factor, erythroid-derived 2 45 kDa subunit, p45 NF-E2

Organism: Homo sapiens
Location: Nucleus; Cytoplasm; PML body
General function: Involved in sequence-specific DNA binding transcription factor activity
Specific function: Component of the NF-E2 complex essential for regulating erythroid and megakaryocytic maturation and differentiation. Binds to the hypersensitive site 2 (HS2) of the beta-globin control region (LCR). This subunit (NFE2) recognizes the TCAT/C sequence of the AP-1-like core palindrome present in a number of erythroid and megakaryocytic gene promoters. Requires MAFK or other small MAF proteins for binding to the NF-E2 motif. May play a role in all aspects of hemoglobin production from globin and heme synthesis to procurement of iron
Domains: bZIP_1 (PF00170)

Associated metabolites:
Heme; Fe2+

Gene Ontology:
Function: binding; protein binding; nucleic acid binding; dna binding; sequence-specific dna binding; sequence-specific dna binding transcription factor activity; protein dimerization activity
Process: biological regulation; regulation of biological process; regulation of metabolic process; regulation of macromolecule metabolic process; regulation of gene expression; regulation of transcription; regulation of transcription, dna-dependent

References:
PMID 15489334, PMID 11154691, PMID 8248255, PMID 8355703, PMID 7724591, PMID 16287851, PMID 18718448